MECP2 and associated Rett syndrome
Organism: Homo sapiens. WikiPathways WP3584.
Classified as: disease pathway; oligodendrocyte; astrocyte; microglial cell; Rett syndrome

MECP2 (methyl-CpG binding protein 2) is in many mammals an important regulator of neuronal function and development. It affects all cell types, especially neurons but also astrocytes, oligodendrocytes, and glial cells. MECP2 plays an important role in neuronal differentiation, maturation, morphology and function and influences synaptic plasticity. Mutations impairing the proper function of MECP2 are mainly associated with the Rett syndrome but may also contribute to other neurological disorders like schizophrenia, FASD (fetal alcohol syndrome), PPM-X-syndrome, autism, Prader-Will-syndrome, and Angelman-syndrome. Dependant on the cofactors MECP2 acts as an activator or repressor of transcription and micro RNA production. It affects RNA splicing and regulates chromatin structure together with HP1 and interferes in methylation of DNA (epigenetics). The expression of MECP2 itself is highly regulated by promotor elements, cis-regulatory elements, polyadenylation, promotor DNA methylation and miRNA. 
Please cite this pathways as: http://www.wikipathways.org/instance/WP3584 
Ehrhart et al. 2016 https://doi.org/10.1186/s13023-016-0545-5 - the pathway revision in the paper is 90609.

Proteins on this pathway have targeted assays available via the CPTAC Assay Portal.

How the pathway is wired (the order is not curated; it follows the arrows of the diagram):
1. (hsa-miR-199a-3p, hsa-miR-483-5p, hsa-miR-132-5p, hsa-miR-30a-3p, hsa-miR-152-3p) -| MECP2
2. MECP2 -| Glutamate
3. MECP2 -> AMPA (GRIA1)
4. MECP2 -> (APOC2, NREP, CSRP1, CDON)
5. MECP2 binds YB1 (YBX1) (PMID 16251272, 22615490)
6. MECP2 binds PRPF3 (PRPF38A) (PMID 21070191)
7. MECP2 binds (DHX9, FUS, HNRNPF, TARDBP, PSIP1) (PMID 27352031)
8. MECP2 -> (CNP, MBP, MAG)
9. MECP2 -> HP1
10. MECP2 -> HDAC1:SIN3A:MECP2 complex
11. MECP2 -| TET3:TET2:TET1 complex
12. MECP2 -| FOXG1 (PMID 24662006)
13. MECP2 -| (hsa-miR-184, hsa-miR-29b-1-5p, hsa-miR-193a-5p, hsa-miR-137, hsa-miR-329-5p, hsa-miR-199b-5p, hsa-miR-296-5p, hsa-miR-382-3p, hsa-miR-221-5p, hsa-miR-187-5p, hsa-miR-92a-3p)
14. MECP2 stimulates (hsa-miR-222-3p, hsa-miR-199a-5p, hsa-miR-130a, hsa-miR-146b-3p, hsa-miR-197-3p, hsa-miR-342-3p, hsa-miR-409-3p, hsa-miR-146a-5p, hsa-miR-221-3p, hsa-miR-122-5p)
15. MECP2 -> (MTOR, [PI3K/MAPK pathway], AKT1)
16. MECP2 -| (Ak087060, Ak081227)
17. MECP2 binds CREB1
18. Glutamate binds AMPA (GRIA1)
19. Glutamate binds GAD1
20. Glutamate binds GRIN1
21. GAD1 -> GABA
22. HP1 -> DNA binding
23. HDAC1:SIN3A:MECP2 complex binds (NCOR1, HB1, SMC3)
24. HDAC1:SIN3A:MECP2 complex -| (MEF2C, RBFOX1)
25. HDAC1:SIN3A:MECP2 complex -| BDNF
26. HDAC1:SIN3A:MECP2 complex => MECP2 (catalysed by CAMK2A (itself with P))
27. MECP2 stimulates BDNF
28. MECP2 stimulates (SST, GAMT, OPRK1, GPRIN1)
29. MECP2 is covalently bonded to P
30. MECP2 -> Activation of transcription (stop of inhibition, res. from phosphorylated MECP2)
31. TET3:TET2:TET1 complex -> [Cytosine methylation]
32. (TAP1, SP1, TAF1, C/EBP (CEBPD), CTCF, SP3, E2F1) stimulates MECP2
33. hsa-miR-130b-3p is linked to MECP2
34. MYT1 -| MECP2
35. (BRN2 (POU3F2), BCL6, REST) -| MECP2
36. (BRN3 (POU4F1), MYT1, SP1) -> MECP2
37. DLX5 stimulates GAD1
38. FGF2 -> Cell proliferation
39. (PRPF3 (PRPF38A), YB1 (YBX1)) -> (FUT8, FGF2, GRIN1, FGF3, FGF4, FGF5, NF1, DLX5, GRIA1, GRIA3, GRIA4)
40. (Glycine, NMDA, D-serine) binds GRIN1
41. PSIP1 -> GRIA1 (influences alternative splicing, changes ratio of splice variants; PMID 27352031)
42. PSIP1 -> GRIA3 (influences alternative splicing, changes ratio of splice variants; PMID 27352031)
43. PSIP1 -> GRIA4 (influences alternative splicing, changes ratio of splice variants; PMID 27352031)
44. HNRNPF -> MECP2
45. HNRNPH1 -| MECP2
46. Trofinetide stimulates IGF1R (PMID 19157421, 28522374)
47. IGF1R stimulates PI3K (PMID 24662006)
48. PI3K stimulates AKT1 (PMID 24662006)
49. AKT1 stimulates FOXG1 (PMID 24662006)
50. IGF1 -| MECP2 (PMID 24662006)
51. IGF1 stimulates IGF1R (PMID 10490655)
52. IGF1 stimulates FOXG1 (PMID 24662006)
53. (NCOR1, HDAC1, HB1, SMC3, SIN3A, MECP2) -> Histone deacetylation
54. PTEN -| PI3K (PMID 24662006)
55. hsa-miR-137 -| EZH2
56. EZH2 -> H3
57. H3 -> DNA binding
58. Ak087060 -> ARHGEF26
59. ARHGEF26 -> macropinocytosis
60. Ak081227 -> GABRR2
61. (Dopamine, Norepinephrine, Serotonin) stimulates Neuronal activity leads to increase of Ca2+
62. Neuronal activity leads to increase of Ca2+ stimulates CAMK2A
63. CREB1:MECP2 complex -> Activation of transcription (stop of inhibition, res. from phosphorylated MECP2)
64. RPS6 => RPS6 (inhibited by (MTOR, [PI3K/MAPK pathway], AKT1))
65. RPS6 is covalently bonded to P
66. GABA binds GABRR2

Also drawn, without a connecting line: Glutamate; BDNF; UBE3A; Dopamine; FKBP5; GRID1; Norepinephrine; IGF2; Serotonin; DLX6; Melatonin; DLX5; Myoinositol; SGK1; GABA; MPP1; GAMT

Members (100): NCOR1, hsa-miR-222-3p, MYT1, POU4F1, hsa-miR-184, hsa-miR-29b-1-5p, hsa-miR-193a-5p, DLX5, MTOR, APOC2, hsa-miR-137, hsa-miR-329-5p, HDAC1, BDNF, SST, NREP, TET3, hsa-miR-199a-5p, MECP2, POU3F2, DLX6, hsa-miR-130a, SMC3, hsa-miR-199a-3p, hsa-miR-130b-3p, hsa-miR-146b-3p, hsa-miR-483-5p, MEF2C, TAP1, UBE3A, RBFOX1, CNP, TET2, SGK1, FKBP5, RPS6, hsa-miR-132-5p, EZH2, GAMT, hsa-miR-197-3p, hsa-miR-199b-5p, AKT1, MPP1, OPRK1, hsa-miR-296-5p, ARHGEF26, SIN3A, IGF2, SP1, GAD1, TAF1, HNRNPH1, hsa-miR-342-3p, CSRP1, hsa-miR-382-3p, hsa-miR-221-5p, hsa-miR-30a-3p, GRID1, hsa-miR-409-3p, CDON, CEBPD, hsa-miR-146a-5p, CAMK2A, MBP, hsa-miR-221-3p, BCL6, GABRR2, CTCF, SP3, hsa-miR-187-5p, hsa-miR-152-3p, PRPF38A, E2F1, GRIA1, REST, MAG, GPRIN1, TET1, IGF1R, hsa-miR-92a-3p, HNRNPF, hsa-miR-122-5p, YBX1, CREB1, IGF1, FOXG1, PTEN, DHX9, FUS, TARDBP, PSIP1, FUT8, FGF2, GRIN1, FGF3, FGF4, FGF5, NF1, GRIA3, GRIA4

Compounds: Dopamine, GABA, Glycine, Norepinephrine, NMDA, Glutamate, Serotonin, Trofinetide, Melatonin, Myoinositol, D-serine

Linked pathways: PI3K/MAPK pathway; Cytosine methylation
Diagram labels: Effects on specific cell types; Transcriptional and translational regulation of MECP2; Promotor elements; Regulation by miRNA (mostly post-transcriptional repression); Astrocytes; Cis-regulatory elements; Alternative splicing; Oligodendrocytes; Trans-regulator elements stimulate / inhibit by polyadenylation of Mecp2; MECP2-HDAC complex; Cofactors; Microglia; DNA condensing; Regulation of long noncoding RNA; MECP2 influences protein synthesis via AKT/mTOR pathway; List of genes and metabolites that are up- or downregulated in Rett syndrome; Regulation of miRNA; Upregulated by MECP2; Downregulated by MECP2
Notes on components:
- NCOR1: nuclear receptor co-repressor 1
- MYT1: myelin transcription factor 1
- MYT1: proof of Mecp2 inhibition in Oligodendrocytes
- BRN3 (POU4F1): POU domain, class 4, transcription factor 1
- hsa-miR-184: The effect of Mecp2 on miR-184 is discussed controversially: Nomura et al. 2008 reports an Mecp2 dependant repression of miR-184 while Liu et al. 2010 reports no effect of Mecp2 but an MBD1 dependant regulation of miR-184
- APOC2: apolipoprotein C-II
- hsa-miR-137: influences neuronal stem cell proliferation and differentiation
- BDNF: brain derived neurotrophic factor
- HB1: chromatin factor, data obtained using human cell line and mouse primary tissue
- NREP: neuronal regeneration related protein
- MECP2: methyl CpG binding protein 2
- BRN2 (POU3F2): POU domain, class 3, transcription factor 2
- hsa-miR-130a: Base sequence! It is unclear which mature miRNA was tested.
- SMC3: tructural maintenance of chromosomes 3
- hsa-miR-130b-3p: reported for human only
- hsa-miR-130b-3p: binding site at 3'UTR of Mecp2 reported, regulative effect unclear
- hsa-miR-483-5p: inhibition of Mecp2 expression only reported for human!
- MEF2C: myocyte enhancer factor 2C
- TAP1: transporter 1, ATP-binding cassette, sub-family B (MDR/TAP)
- NMDA: N-Methyl-D-aspartic acid
- RBFOX1: ataxin 2 binding protein 1, Rbfox1
- CNP: 2',3'-cyclic nucleotide 3' phosphodiesterase
- EZH2: histone H3 lysine 27 methyltransferase
- GAMT: guanidinoacetate methyltransferase
- OPRK1: opioid receptor, kappa 1
- ARHGEF26: Rho guanine nucleotide exchange factor (GEF) 26
- SP1: trans-acting transcription factor 1
- TAF1: TAF1 RNA polymerase II, TATA box binding protein (TBP)-associated factor
- CSRP1: cysteine and glycine-rich protein 1
- hsa-miR-30a-3p: reported for human umbilical vein endothelial cells only
- CDON: cell adhesion molecule-related/down-regulated by oncogenes
- MYT1: Myelin transcription factor 1
- C/EBP (CEBPD): CCAAT/enhancer binding protein (Cebpd), delta
- MBP: myelin basic protein
- BCL6: B cell leukemia/lymphoma 6
- GABRR2: gamma-aminobutyric acid (GABA) C receptor, subunit rho 2
- CTCF: CCCTC-binding factor
- SP3: trans-acting transcription factor 3
- hsa-miR-187-5p: no connection between Mecp2 and miR-187 in other sources than [3]
- PRPF3 (PRPF38A): PRP3 pre-mRNA processing factor 3 homolog (yeast)
- E2F1: E2F transcription factor 1
- AMPA (GRIA1): Glutamate receptor
- REST: RE1-silencing transcription factor
- REST: Silences Mecp2 in non-neuronal tissue
- MAG: myelin-associated glycoprotein
- GPRIN1: G protein-regulated inducer of neurite outgrowth 1
- TET1: tet methylcytosine dioxygenase 1
- HNRNPF: heterogeneous nuclear ribonucleoprotein F
- YB1 (YBX1): data obtained with human cell line and mouse primary tissue
- YB1 (YBX1): Y box protein 1
- IGF1: Glutamate receptor
- FOXG1: Glutamate receptor
- DHX9: binding to MECP2 confirmed in mice
- FUS: binding to MECP2 confirmed in mice
- HNRNPF: binding to MECP2 confirmed in mice
- HNRNPF: also known as hnRNPH+F
- TARDBP: binding to MECP2 confirmed in mice
- TARDBP: also known as TDP-43
- PSIP1: binding to MECP2 confirmed in mice
- PSIP1: also known as LEDGF
- FUT8: fucosyltransferase 8
- FGF2: fibroblast growth factor 2
- GRIN1: related to FASD (fetal alcohole spectrum disorder)
- GRIN1: NMDA receptor subunit: There are 8 different variants of NR1, produced by alternative splicing of GRIN1
- FGF3: fibroblast growth factor 3
- NF1: neurofibromatosis 1
- DLX5: distal-less homeobox 5
- DLX5: controls GABA production
- GRIA1: effect of MECP2 via LEDGF/PSIP1 influenced change of splice variants proven for mice
- GRIA1: Subpart of AMPAR receptor
- GRIA3: effect of MECP2 via LEDGF/PSIP1 influenced change of splice variants proven for mice
- GRIA3: Subpart of AMPAR receptor
- GRIA4: effect of MECP2 via LEDGF/PSIP1 influenced change of splice variants proven for mice
- GRIA4: Subpart of AMPAR receptor
Literature for components:
- NCOR1: PMID 23770565
- hsa-miR-222-3p: PMID 24615633
- MYT1: PMID 16613900
- BRN3 (POU4F1): PMID 16613900
- hsa-miR-184: PMID 20452318, 18203756
- hsa-miR-29b-1-5p: PMID 20716963
- hsa-miR-193a-5p: PMID 24615633
- GABA: PMID 18203756
- hsa-miR-137: PMID 20368621
- hsa-miR-329-5p: PMID 20716963
- BDNF: PMID 24615633
- SST: PMID 18511691
- HB1: PMID 22615490
- hsa-miR-199a-5p: PMID 24615633
- BRN2 (POU3F2): PMID 24615633
- hsa-miR-130a: PMID 20716963
- hsa-miR-199a-3p: PMID 22141737
- hsa-miR-130b-3p: PMID 17573714
- hsa-miR-146b-3p: PMID 20716963
- hsa-miR-483-5p: PMID 23431031
- MEF2C: PMID 18511691
- TAP1: PMID 24615633
- RBFOX1: PMID 18511691
- CNP: PMID 22334035
- Glutamate: PMID 20392956
- RPS6: PMID 21212100
- hsa-miR-132-5p: PMID 20010955
- Ak087060: PMID 23611944
- EZH2: PMID 20368621
- GAMT: PMID 18511691
- hsa-miR-197-3p: PMID 24615633
- hsa-miR-199b-5p: PMID 20716963
- H3: PMID 20368621
- OPRK1: PMID 18511691
- hsa-miR-296-5p: PMID 20716963
- ARHGEF26: PMID 23611944
- SIN3A: PMID 24615633
- Ak081227: PMID 23611944
- SP1: PMID 18820302
- GAD1: PMID 18203756, 25458568
- TAF1: PMID 18820302
- HNRNPH1: PMID 20400852
- hsa-miR-342-3p: PMID 20716963
- hsa-miR-382-3p: PMID 20716963
- hsa-miR-221-5p: PMID 20716963
- hsa-miR-30a-3p: PMID 23960241
- hsa-miR-409-3p: PMID 20716963
- C/EBP (CEBPD): PMID 24615633
- hsa-miR-146a-5p: PMID 20716963
- MBP: PMID 20697302
- hsa-miR-221-3p: PMID 24615633
- BCL6: PMID 16613900
- GABRR2: PMID 23611944
- CTCF: PMID 18820302
- SP3: PMID 24615633
- hsa-miR-187-5p: PMID 24615633
- hsa-miR-152-3p: PMID 22141737
- PRPF3 (PRPF38A): PMID 21070191
- E2F1: PMID 24615633
- AMPA (GRIA1): PMID 24916645
- REST: PMID 16613900
- MAG: PMID 20697302
- GPRIN1: PMID 18511691
- TET1: PMID 24069510
- hsa-miR-92a-3p: PMID 20716963
- HNRNPF: PMID 20400852
- hsa-miR-122-5p: PMID 20716963
- YB1 (YBX1): PMID 22615490, 16251272
- SP1: PMID 18820302, 16613900
- FUT8: PMID 24615633
- FGF2: PMID 24615633
- GRIN1: PMID 16251272
- FGF3: PMID 24615633
- FGF4: PMID 24615633
- FGF5: PMID 24615633
- NF1: PMID 21423409
- DLX5: PMID 16251272, 18203756
- GRIA1: PMID 27352031
- GRIA3: PMID 27352031
- GRIA4: PMID 27352031
References:
- Li R et al. (2016) Misregulation of Alternative Splicing in a Mouse Model of Rett Syndrome. PLoS Genet. PMID 27352031
- Young JI et al. (2005) Regulation of RNA splicing by the methylation-dependent transcriptional repressor methyl-CpG binding protein 2. Proc Natl Acad Sci U S A. PMID 16251272
- Burmistrova OA et al. (2007) MicroRNA in schizophrenia: genetic and expression analysis of miR-130b (22q11). Biochemistry (Mosc). PMID 17573714
- Mitchell AC et al. (2014) Transcriptional regulation of GAD1 GABA synthesis gene in the prefrontal cortex of subjects with schizophrenia. Schizophr Res. PMID 25458568
- Singh J et al. (2008) MECP2 genomic structure and function: insights from ENCODE. Nucleic Acids Res. PMID 18820302
- Liu J et al. (2006) Identification of cis-regulatory elements for MECP2 expression. Hum Mol Genet. PMID 16613900
- Wu W et al. (2012) Downregulation of CNPase in a MeCP2 deficient mouse model of Rett syndrome Neurol Res. PMID 22334035
- Ricciardi S et al. (2011) Reduced AKT/mTOR signaling and protein synthesis dysregulation in a Rett syndrome animal model. Hum Mol Genet. PMID 21212100
- Dag H Yasui et al. (2013) MeCP2 modulates gene expression pathways in astrocytes Mol Autism. PMID 23351786
- Urdinguio RG et al. (2010) Disrupted microRNA expression caused by Mecp2 loss in a mouse model of Rett syndrome. Epigenetics. PMID 20716963
- Newnham CM et al. (2010) Alternative polyadenylation of MeCP2: Influence of cis-acting elements and trans-acting factors. RNA Biol. PMID 20400852
- Bickerdike MJ et al. (2009) NNZ-2566: a Gly-Pro-Glu analogue with neuroprotective efficacy in a rat model of acute focal stroke. J Neurol Sci. PMID 19157421
- Gonzales ML et al. (2012) Phosphorylation of distinct sites in MeCP2 modifies cofactor associations and the dynamics of transcriptional regulation. Mol Cell Biol. PMID 22615490
- Vora P et al. (2010) A novel transcriptional regulator of myelin gene expression: implications for neurodevelopmental disorders. Neuroreport. PMID 20697302
- Liyanage VR et al. (2014) Rett syndrome and MeCP2. Neuromolecular Med. PMID 24615633
- Smith RM et al. (2011) Synaptic signaling and aberrant RNA splicing in autism spectrum disorders. Front Synaptic Neurosci. PMID 21423409
- Long SW et al. (2011) A brain-derived MeCP2 complex supports a role for MeCP2 in RNA processing. Biosci Rep. PMID 21070191
- Szulwach KE et al. (2010) Cross talk between microRNA and epigenetic regulation in adult neurogenesis. J Cell Biol. PMID 20368621
- Cartron PF et al. (2013) Identification of TET1 Partners That Control Its DNA-Demethylating Function. Genes Cancer. PMID 24069510
- Livide G et al. (2015) GluD1 is a common altered player in neuronal differentiation from both MECP2-mutated and CDKL5-mutated iPS cells. Eur J Hum Genet. PMID 24916645
- Guo Y et al. (2012) Chronic intermittent ethanol exposure and its removal induce a different miRNA expression pattern in primary cortical neuronal cultures. Alcohol Clin Exp Res. PMID 22141737
- Lyst MJ et al. (2013) Rett syndrome mutations abolish the interaction of MeCP2 with the NCoR/SMRT co-repressor. Nat Neurosci. PMID 23770565
- Han K et al. (2013) Human-specific regulation of MeCP2 levels in fetal brains by microRNA miR-483-5p. Genes Dev. PMID 23431031
- Chahrour M et al. (2008) MeCP2, a key contributor to neurological disease, activates and represses transcription. Science. PMID 18511691
- Maezawa I et al. (2010) Rett syndrome microglia damage dendrites and synapses by the elevated release of glutamate. J Neurosci. PMID 20392956
- Petazzi P et al. (2013) Dysregulation of the long non-coding RNA transcriptome in a Rett syndrome mouse model. RNA Biol. PMID 23611944
- Liu C et al. (2010) Epigenetic regulation of miR-184 by MBD1 governs neural stem cell proliferation and differentiation. Cell Stem Cell. PMID 20452318
- Oosterholt SP et al. (2017) Population pharmacokinetics of NNZ-2566 in healthy subjects. Eur J Pharm Sci. PMID 28522374
- Chen J et al. (2014) Dysregulation of the IGF-I/PI3K/AKT/mTOR signaling pathway in autism spectrum disorders. Int J Dev Neurosci. PMID 24662006
- Volkmann I et al. (2013) MicroRNA-mediated epigenetic silencing of sirtuin1 contributes to impaired angiogenic responses. Circ Res. PMID 23960241
- Nomura T et al. (2008) MeCP2-dependent repression of an imprinted miR-184 released by depolarization. Hum Mol Genet. PMID 18203756
- Peruzzi F et al. (1999) Multiple signaling pathways of the insulin-like growth factor 1 receptor in protection from apoptosis. Mol Cell Biol. PMID 10490655
- Lusardi TA et al. (2010) Ischemic preconditioning regulates expression of microRNAs and a predicted target, MeCP2, in mouse cortex. J Cereb Blood Flow Metab. PMID 20010955